MIBiG BGC0001303: lobosamide A, lobosamide B, lobosamide C

Organism: Micromonospora sp. RL09-050-HVF-A (NCBI taxon 1703433)
Biosynthetic class: PKS
Locus: KT209587.1
Annotation: completeness unknown, quality questionable.

Compounds
- lobosamide A: C29H41NO5, 483.2985 Da; SMILES C[C@H]1CC=CC=C(C)C=C(C)C=C\C=C/[C@H](O)C[C@H](O)[C@@H](O)[C@H](O)[C@@H](C)C=CC=CC=CC(=O)N1; bioactivity: antiprotozoal; database ids npatlas:NPA01294
- lobosamide B: C29H41NO5, 483.2985 Da; SMILES C[C@H]1CC=CC=C(C)C=C(C)C=C\C=C\[C@H](O)C[C@H](O)[C@@H](O)[C@H](O)[C@@H](C)C=CC=CC=CC(=O)N1; bioactivity: antiprotozoal; database ids npatlas:NPA015369
- lobosamide C: C29H41NO4, 467.3036 Da; SMILES C[C@H]1CC=CC=C(C)C=C(C)C=C\C=C/[C@H](O)C[C@H](O)C[C@H](O)[C@@H](C)C=CC=CC=CC(=O)N1; bioactivity: antiprotozoal; database ids npatlas:NPA01511

Genes, in cluster order
- ORF1 (ALA09339.1; 337 aa, - strand): hypothetical protein
- ORF2 (ALA09340.1; 315 aa, - strand): hypothetical protein. predicted role: biosynthetic, additional
- ORF3 (ALA09341.1; 275 aa, + strand): hypothetical protein. predicted role: biosynthetic, additional
- ORF4 (ALA09342.1; 123 aa, + strand): hypothetical protein. predicted role: biosynthetic, additional; domains Glyco_tran_28_C
- ORF5 (ALA09343.1; 342 aa, + strand): hypothetical protein. predicted role: transport
- ORF6 (ALA09344.1; 254 aa, + strand): hypothetical protein. predicted role: transport
- ORF7 (ALA09345.1; 550 aa, + strand): hypothetical protein. predicted role: biosynthetic, additional; domain order AMP-binding
- ORF8 (ALA09346.1; 1821 aa, - strand): hypothetical protein. predicted role: biosynthetic, additional; domains ATP-grasp, Dala_Dala_lig_C
- ORF9 (ALA09347.1; 229 aa, - strand): hypothetical protein
- ORF10 (ALA09348.1; 90 aa, + strand): hypothetical protein
- ORF11 (ALA09349.1; 337 aa, + strand): hypothetical protein
- ORF12 (ALA09350.1; 195 aa, + strand): hypothetical protein. domain order Polyketide_cyc2
- ORF13 (ALA09351.1; 362 aa, + strand): hypothetical protein
- ORF14 (ALA09352.1; 72 aa, + strand): hypothetical protein
- ORF15 (ALA09353.1; 415 aa, + strand): hypothetical protein
- lobA (ALA09354.1; 1770 aa, + strand): type I modular PKS. predicted role: biosynthetic; domain order PKS_Docking_Nterm - PKS_KS(Modular-KS) - PKS_AT - PKS_DH - PKS_KR
- lobB (ALA09355.1; 3014 aa, + strand): type I modular PKS. predicted role: biosynthetic; domain order PKS_Docking_Nterm - PKS_KS(Modular-KS) - PKS_AT - PKS_KR - ACP - PKS_KS(Modular-KS) - PKS_AT - PKS_KR - ACP - PKS_Docking_Cterm
- lobC (ALA09356.1; 1586 aa, + strand): type I modular PKS. predicted role: biosynthetic; domain order PKS_Docking_Nterm - PKS_KS(Modular-KS) - PKS_AT - PKS_KR - PKS_PP - PKS_Docking_Cterm
- lobD (ALA09357.1; 2979 aa, + strand): type I modular PKS. predicted role: biosynthetic; domain order PKS_Docking_Nterm - PKS_KS(Modular-KS) - PKS_AT - PKS_DH - PKS_KR - ACP - PKS_KS(Modular-KS) - PKS_AT - PKS_DH
- lobE (ALA09358.1; 1507 aa, + strand): type I modular PKS. predicted role: biosynthetic; domain order PKS_KR - PKS_PP - PKS_KS(Modular-KS) - PKS_AT - PKS_DH
- lobF (ALA09359.1; 853 aa, + strand): type I modular PKS. predicted role: biosynthetic, additional; domain order PKS_KR - PKS_PP - Thioesterase
- lobG (ALA09360.1; 301 aa, + strand): peptidase. predicted role: biosynthetic, additional; domains PF00561, Abhydrolase_6
- lobH (ALA09361.1; 147 aa, - strand): transcriptional regulator. predicted role: regulatory
- lobI (ALA09362.1; 47 aa, + strand): aldo/keto reductase family oxidoreductase
- lobJ (ALA09363.1; 255 aa, + strand): aldo/keto reductase family oxidoreductase. predicted role: biosynthetic, additional
- lobK (ALA09364.1; 84 aa, - strand): ACP starter unit biosynthesis protein. predicted role: biosynthetic, additional; domain order PP-binding
- lobL (ALA09365.1; 519 aa, + strand): AMP-dependent synthetase and ligase. predicted role: biosynthetic, additional; domain order AMP-binding
- lobM (ALA09366.1; 514 aa, - strand): AMP-dependent synthetase and ligase. predicted role: biosynthetic, additional; domain order AMP-binding
- lobN (ALA09367.1; 309 aa, - strand): amalonyl CoA-acyl carrier protein transacylase. predicted role: biosynthetic, additional; domain order PKS_AT
- lobO (ALA09368.1; 418 aa, - strand): aminotransferase. predicted role: biosynthetic, additional; domain order Aminotran_1_2
- lobP (ALA09369.1; 448 aa, - strand): glutamate 2,3- aminomutase
- lobQ (ALA09370.1; 395 aa, + strand): cytochrome P450. predicted role: biosynthetic, additional; domains p450
- lobR (ALA09371.1; 7093 aa, + strand): type I modular PKS. predicted role: biosynthetic; domain order PKS_PP - PKS_KS(Modular-KS) - PKS_AT - PKS_DH - PKS_KR - ACP - PKS_KS(Modular-KS) - PKS_AT - PKS_DH - PKS_KR - PKS_PP - PKS_KS(Modular-KS) - PKS_AT - PKS_DH - PKS_KR - ACP - PKS_KS(Modular-KS) - PKS_AT - PKS_DH - PKS_KR - PKS_PP - PKS_Docking_Cterm
- lobS (ALA09372.1; 202 aa, - strand): transcriptional regulator. predicted role: regulatory
- lobT (ALA09373.1; 577 aa, + strand): drug resistance transporter EmrB/QacA. predicted role: transport
- lobU (ALA09374.1; 211 aa, + strand): thioesterase. predicted role: biosynthetic, additional; domain order Thioesterase
- lobV (ALA09375.1; 648 aa, + strand): transcriptional regulator. predicted role: regulatory
- lobW (ALA09376.1; 300 aa, + strand): transcriptional regulator. predicted role: regulatory
- lobX (ALA09377.1; 268 aa, + strand): ABC transporter. predicted role: transport
- lobY (ALA09378.1; 854 aa, + strand): ABC transporter
- lobZ (ALA09379.1; 205 aa, - strand): LuxR family DNA-binding response regulator. predicted role: regulatory
- lob1 (ALA09380.1; 441 aa, - strand): sensor histidine kinase. predicted role: regulatory
- lob2 (ALA09381.1; 504 aa, - strand): serine/threonine protein kinase. predicted role: regulatory; domains Pkinase
- ORF16 (ALA09382.1; 633 aa, + strand): hypothetical protein
- ORF17 (ALA09383.1; 340 aa, + strand): hypothetical protein. predicted role: biosynthetic, additional; domains TPP_enzyme_C
- ORF18 (ALA09384.1; 286 aa, + strand): hypothetical protein

References: PMID 26270237